Type: synthetic organic

Targets:
PLD1 [PLD1] (inhibitor, inhibition; pIC50 8.0; human; PMID 19136975)
PLD2 [PLD2] (inhibitor, inhibition; pIC50 7.8; human; PMID 19136975)

Ligand: FIPI